Caption: Model of Gro and Gro1-L involved in JH and the ecdysone signaling pathway.
Paper: Role of Groucho and Groucho1-like in Regulating Metamorphosis and Ovary Development in Nilaparvata lugens (Stål). Han Gao, et al. Int J Mol Sci. 2022 Feb;23(3):1197. PMC8835753, F7
Pathway figure: Groucho and Groucho1-like in Regulating Metamorphosis and Ovary Development in Nilaparvata lugens (Stål)
